PTPRCAP (Homo sapiens): relations recorded in PhosphoSitePlus

PTPRCAP has its phosphorylation controlled by CSNK2A1 [PMID 24275569, 28827793, 30482149, 31661482]; MAPK1 [PMID 28827793, 31537385, 31661482]; MAPK3 [PMID 28827793, 31537385, 31661482].